KCNA4 (potassium voltage-gated channel, shaker-related subfamily, member 4)
Signalling relations curated in SPIKE. Organism: Homo sapiens.

Interacts with: COXFA4L2 (Y2H) [PMID 16169070]; DLG4 [PMID 11937501]; ACTN2 (IP) [PMID 11389904, 16713569]; SAT1 (IP) [PMID 16169070]